Inada2009_AtrioventricularNode_NodelHisCell (BioModels MODEL1006230008)

Publication: PMID 19843444

This a model from the article:
One-dimensional mathematical model of the atrioventricular node including atrio-nodal, nodal, and nodal-his cells.
Inada S, Hancox JC, Zhang H, Boyett MR. Biophys J 2009 Oct 21;97(8):2117-27 19843444 ,
Abstract:
Mathematical models are a repository of knowledge as well as research and teaching tools. Although action potential models have been developed for most regions of the heart, there is no model for the atrioventricular node (AVN). We have developed action potential models for single atrio-nodal, nodal, and nodal-His cells. The models have the same action potential shapes and refractoriness as observed in experiments. Using these models, together with models for the sinoatrial node (SAN) and atrial muscle, we have developed a one-dimensional (1D) multicellular model including the SAN and AVN. The multicellular model has slow and fast pathways into the AVN and using it we have analyzed the rich behavior of the AVN. Under normal conditions, action potentials were initiated in the SAN center and then propagated through the atrium and AVN. The relationship between the AVN conduction time and the timing of a premature stimulus (conduction curve) is consistent with experimental data. After premature stimulation, atrioventricular nodal reentry could occur. After slow pathway ablation or block of the L-type Ca(2+) current, atrioventricular nodal reentry was abolished. During atrial fibrillation, the AVN limited the number of action potentials transmitted to the ventricle. In the absence of SAN pacemaking, the inferior nodal extension acted as the pacemaker. In conclusion, we have developed what we believe is the first detailed mathematical model of the AVN and it shows the typical physiological and pathophysiological characteristics of the tissue. The model can be used as a tool to analyze the complex structure and behavior of the AVN.
This model was taken from the CellML repository and automatically converted to SBML.
The original model was: Inada S, Hancox JC, Zhang H, Boyett MR. (2009) - version=1.0
The original CellML model was created by:
Penny Noble
The University of Oxford


Rules and equations
- d(V_membrane)/dt = (-(i_Na + i_CaL + i_to + i_Kr + i_f + i_st + i_K1 + i_NaCa + i_p + i_b + i_ACh + i_Stim)) / C
- d(y)/dt = (y_inf - y) / tau_y
- d(paf)/dt = (paf_infinity - paf) / tau_paf
- d(pas)/dt = (pas_infinity - pas) / tau_pas
- d(pik)/dt = (pik_infinity - pik) / tau_pik
- d(m)/dt = alpha_m * (1 - m) - beta_m * m
- d(h1)/dt = (h1_inf - h1) / tau_h1
- d(h2)/dt = (h2_inf - h2) / tau_h2
- d(d)/dt = (d_inf - d) / tau_d
- d(f)/dt = (f_inf - f) / tau_f
- d(f2)/dt = (f2_inf - f2) / tau_f2
- d(r)/dt = (r_infinity - r) / tau_r
- d(q_fast)/dt = (qfast_infinity - q_fast) / tau_qfast
- d(q_slow)/dt = (qslow_infinity - q_slow) / tau_qslow
- d(qa)/dt = (qa_infinity - qa) / tau_qa
- d(qi)/dt = (qi_infinity - qi) / tau_qi
- d(achf)/dt = alpha_achf * (1 - achf) - beta_achf * achf
- d(achs)/dt = alpha_achs * (1 - achs) - beta_achs * achs
- d(Ca_up)/dt = i_up - i_tr * V_rel / V_up
- d(Ca_rel)/dt = i_tr - i_rel - 10 * diff_f_CQ
- d(Cai)/dt = (i_diff * V_sub - i_up * V_up) / Vi - (0.045 * diff_f_CMi + 0.031 * diff_f_TC + 0.062 * diff_f_TMC)
- d(Casub)/dt = ((-(i_CaL - 2 * i_NaCa)) / (2 * F) + i_rel * V_rel) / V_sub - i_diff - 0.045 * diff_f_CMs - 0.031 / 1.2 * diff_f_CSL
- d(f_TC)/dt = diff_f_TC
- d(f_TMC)/dt = diff_f_TMC
- d(f_TMM)/dt = diff_f_TMM
- d(f_CMi)/dt = diff_f_CMi
- d(f_CMs)/dt = diff_f_CMs
- d(f_CQ)/dt = diff_f_CQ
- d(f_CSL)/dt = diff_f_CSL
- i_Stim = {stim_amplitude if time >= stim_start and time <= stim_end and time - stim_start - floor((time - stim_start) / stim_period) * stim_period <= stim_duration; otherwise 0}
- RTONF = R * T / F
- i_f = y * g_f * (V_membrane - (-30))
- y_inf = 1 / (1 + exp((V_hyperpolarising_activated_current_y_gate + 83.19 - (-7.2) * ACh_hyperpolarising_activated_current_y_gate^0.69 / (1.26^0.69 + ACh_hyperpolarising_activated_current_y_gate^0.69)) / 13.56))
- tau_y = 0.25 + 2 * exp((-(V_hyperpolarising_activated_current_y_gate + 70)^2) / 500)
- E_K_rapid_delayed_rectifier_potassium_current = RTONF * ln(Kc / Ki)
- i_Kr = g_Kr * (0.9 * paf + 0.1 * pas) * pik * (V_membrane - E_K_rapid_delayed_rectifier_potassium_current)
- paf_infinity = 1 / (1 + exp((V_rapid_delayed_rectifier_potassium_current_paf_gate + 10.22) / (-8.5)))
- tau_paf = 1 / (17 * exp(0.0398 * V_rapid_delayed_rectifier_potassium_current_paf_gate) + 0.211 * exp((-0.051) * V_rapid_delayed_rectifier_potassium_current_paf_gate))
- pas_infinity = 1 / (1 + exp((V_rapid_delayed_rectifier_potassium_current_pas_gate + 10.22) / (-8.5)))
- tau_pas = 0.33581 + 0.90673 * exp((-(V_rapid_delayed_rectifier_potassium_current_pas_gate + 10)^2) / 988.05)
- pik_infinity = 1 / (1 + exp((V_rapid_delayed_rectifier_potassium_current_pik_gate + 4.9) / 15.14)) * (1 - 0.3 * exp((-V_rapid_delayed_rectifier_potassium_current_pik_gate^2) / 500))
- alpha_pik = 92.01 * exp((-0.0183) * V_rapid_delayed_rectifier_potassium_current_pik_gate)
- beta_pik = 603.6 * exp(0.00942 * V_rapid_delayed_rectifier_potassium_current_pik_gate)
- tau_pik = 1 / (alpha_pik + beta_pik)
- g_K1_prime = g_K1 * (0.5 + 0.5 / (1 + exp((V_membrane + 30) / 5)))
- i_K1 = g_K1_prime * (Kc / (Kc + 0.59))^3 * (V_membrane + 81.9) / (1 + exp(1.393 * (V_membrane + 81.9 + 3.6) / RTONF))
- i_b = g_b * (V_membrane - E_b)
- i_p = I_p * (Nai / (5.64 + Nai))^3 * (Kc / (0.621 + Kc))^2 * 1.6 / (1.5 + exp((-(V_membrane + 60)) / 40))
- do = 1 + Cao / Kco * (1 + exp(Qco * V_membrane / RTONF)) + Nao / K1no + Nao^2 / (K1no * K2no) + Nao^3 / (K1no * K2no * K3no)
- k32 = exp(Qn * V_membrane / (2 * RTONF))
- k23 = (Nao^2 / (K1no * K2no) + Nao^3 / (K1no * K2no * K3no)) * exp((-Qn) * V_membrane / (2 * RTONF)) / do
- k21 = Cao / Kco * exp((-Qco) * V_membrane / RTONF) / do
- k34 = Nao / (K3no + Nao)
- di = 1 + Casub / Kci * (1 + exp((-Qci) * V_membrane / RTONF) + Nai / Kcni) + Nai / K1ni + Nai^2 / (K1ni * K2ni) + Nai^3 / (K1ni * K2ni * K3ni)
- k41 = exp((-Qn) * V_membrane / (2 * RTONF))
- k14 = (Nai^2 / (K1ni * K2ni) + Nai^3 / (K1ni * K2ni * K3ni)) * exp(Qn * V_membrane / (2 * RTONF)) / di
- k12 = Casub / Kci * exp((-Qci) * V_membrane / RTONF) / di
- k43 = Nai / (K3ni + Nai)
- x1 = k41 * k34 * (k23 + k21) + k21 * k32 * (k43 + k41)
- x2 = k32 * k43 * (k14 + k12) + k41 * k12 * (k34 + k32)
- x3 = k14 * k43 * (k23 + k21) + k12 * k23 * (k43 + k41)
- x4 = k23 * k34 * (k14 + k12) + k14 * k21 * (k34 + k32)
- i_NaCa = kNaCa * (x2 * k21 - x1 * k12) / (x1 + x2 + x3 + x4)
- E_Na = RTONF * ln(Nao / Nai)
- i_Na = g_Na * m^3 * (0.635 * h1 + 0.365 * h2) * Nao * V_membrane * F / RTONF * (exp((V_membrane - E_Na) / RTONF) - 1) / (exp(V_membrane / RTONF) - 1)
- E0_m = V_fast_sodium_current_m_gate + 44.4
- alpha_m = {(-460) * (-12.673) / exp(E0_m / (-12.673)) if abs(E0_m) < delta_m; otherwise (-460) * E0_m / (exp(E0_m / (-12.673)) - 1)}
- beta_m = 18400 * exp(E0_m / (-12.673))
- alpha_h1 = 44.9 * exp((V_fast_sodium_current_h1_gate + 66.9) / (-5.57))
- beta_h1 = 1491 / (1 + 323.3 * exp((V_fast_sodium_current_h1_gate + 94.6) / (-12.9)))
- h1_inf = alpha_h1 / (alpha_h1 + beta_h1)
- tau_h1 = 0.03 / (1 + exp((V_fast_sodium_current_h1_gate + 40) / 6)) + 0.00035
- alpha_h2 = 44.9 * exp((V_fast_sodium_current_h2_gate + 66.9) / (-5.57))
- beta_h2 = 1491 / (1 + 323.3 * exp((V_fast_sodium_current_h2_gate + 94.6) / (-12.9)))
- h2_inf = alpha_h2 / (alpha_h2 + beta_h2)
- tau_h2 = 0.12 / (1 + exp((V_fast_sodium_current_h2_gate + 60) / 2)) + 0.00295
- i_CaL = g_CaL * d * (0.675 * f + 0.325 * f2) * (V_membrane - E_CaL) * (1 - i_ACh * ACh_acetylcholine_sensitive_current / (0.9 + ACh_acetylcholine_sensitive_current) / 1)
- alpha_d = (-26.12) * (V_L_type_calcium_current_d_gate + 35) / (exp((V_L_type_calcium_current_d_gate + 35) / (-2.5)) - 1) + (-78.11) * V_L_type_calcium_current_d_gate / (exp((-0.208) * V_L_type_calcium_current_d_gate) - 1)
- beta_d = 10.52 * (V_L_type_calcium_current_d_gate - 5) / (exp(0.4 * (V_L_type_calcium_current_d_gate - 5)) - 1)
- d_inf = 1 / (1 + exp((V_L_type_calcium_current_d_gate - (-3.2 + act_shift)) / slope_factor_act))
- tau_d = 1 / (alpha_d + beta_d)
- f_inf = 1 / (1 + exp((V_L_type_calcium_current_f_gate - (-24 + inact_shift_L_type_calcium_current_f_gate)) / 6.31))
- tau_f = 0.01 + 0.1539 * exp((-(V_L_type_calcium_current_f_gate + 40)^2) / 185.67)
- f2_inf = 1 / (1 + exp((V_L_type_calcium_current_f2_gate - (-24 + inact_shift_L_type_calcium_current_f2_gate)) / 6.31))
- tau_f2 = 0.06 + 0.48076 * 2.25 * exp((-(V_L_type_calcium_current_f2_gate - (-40))^2) / 138.04)
- i_to = g_to * r * (0.45 * q_fast + 0.55 * q_slow) * (V_membrane - E_K_transient_outward_potassium_current)
- E_K_transient_outward_potassium_current = RTONF * ln(Kc / Ki)
- r_infinity = 1 / (1 + exp((V_transient_outward_potassium_current_r_gate - 7.44) / (-16.4)))
- tau_r = 0.596 + 3.118 / (1.037 * exp(0.09 * (V_transient_outward_potassium_current_r_gate + 30.61)) + 0.396 * exp((-0.12) * (V_transient_outward_potassium_current_r_gate + 23.84)))
- qfast_infinity = 1 / (1 + exp((V_transient_outward_potassium_current_qfast_gate + 33.8) / 6.12))
- tau_qfast = 12.66 + 4.72716 / (1 + exp((V_transient_outward_potassium_current_qfast_gate + 154.5) / 23.96))
- qslow_infinity = 1 / (1 + exp((V_transient_outward_potassium_current_qslow_gate + 33.8) / 6.12))
- tau_qslow = 0.1 + 4 * exp((-(V_transient_outward_potassium_current_qslow_gate + 65)^2) / 500)
- i_st = g_st * qa * qi * (V_membrane - E_st)
- qa_infinity = 1 / (1 + exp((V_sustained_outward_potassium_current_qa_gate - (-49.1)) / (-8.98)))
- alpha_qa = 1 / (0.15 * exp((-V_sustained_outward_potassium_current_qa_gate) / 11) + 0.2 * exp((-V_sustained_outward_potassium_current_qa_gate) / 700))
- beta_qa = 1 / (16 * exp(V_sustained_outward_potassium_current_qa_gate / 8) + 15 * exp(V_sustained_outward_potassium_current_qa_gate / 50))
- tau_qa = 0.001 / (alpha_qa + beta_qa)
- alpha_qi = 0.1504 / (3100 * exp(V_sustained_outward_potassium_current_qi_gate / 13) + 700 * exp(V_sustained_outward_potassium_current_qi_gate / 70))
- beta_qi = 0.1504 / (95 * exp((-V_sustained_outward_potassium_current_qi_gate) / 10) + 50 * exp((-V_sustained_outward_potassium_current_qi_gate) / 700)) + 0.000229 / (1 + exp((-V_sustained_outward_potassium_current_qi_gate) / 5))
- qi_infinity = alpha_qi / (alpha_qi + beta_qi)
- tau_qi = 0.001 / (alpha_qi + beta_qi)
- g_ACh = g_ACh_max * achf * achs * ACh_acetylcholine_sensitive_current^1.5 / (K_ACh^1.5 + ACh_acetylcholine_sensitive_current^1.5)
- i_ACh = g_ACh * Kc / (10 + Kc) * (V_membrane - E_K_rapid_delayed_rectifier_potassium_current) / (1 + exp((V_membrane - E_K_rapid_delayed_rectifier_potassium_current - 140) / (2.5 * RTONF)))
- beta_achf = 120 / (1 + exp((-(V_acetylcholine_sensitive_current_achf_gate + 50)) / 15))
- beta_achs = 5.82 / (1 + exp((-(V_acetylcholine_sensitive_current_achs_gate + 50)) / 15))
- i_diff = (Casub - Cai) / 0.04
- i_up = 5 / (1 + K_up / Cai)
- i_tr = (Ca_up - Ca_rel) / tau_tr
- i_rel = P_rel * (Ca_rel - Casub) / (1 + (0.0012 / Casub)^2)
- V_up = 0.0116 * V_cell
- V_rel = 0.0012 * V_cell
- Vi = 0.46 * V_cell - V_sub
- V_sub = 0.01 * V_cell
- diff_f_TC = 88.8 * Cai * (1 - f_TC) - 0.446 * f_TC
- diff_f_TMC = 227.7 * Cai * (1 - f_TMC - f_TMM) - 0.00751 * f_TMC
- diff_f_TMM = 2.277 * 2.5 * (1 - f_TMC - f_TMM) - 0.751 * f_TMM
- diff_f_CMi = 227.7 * Cai * (1 - f_CMi) - 0.542 * f_CMi
- diff_f_CMs = 227.7 * Casub * (1 - f_CMs) - 0.542 * f_CMs
- diff_f_CQ = 0.534 * Ca_rel * (1 - f_CQ) - 0.445 * f_CQ
- diff_f_CSL = 0.001 * (115 * Casub * (1 - f_CSL) - 1000 * f_CSL)

Parameters
V_membrane (V) = -69.7603; R = 8314.47; T = 310; F = 96485.3; C = 2.9e-05; stim_start = 0.1; stim_end = 99999; stim_period = 1; stim_duration = 0.001; stim_amplitude = -2; g_f = 0; y = 0.195841
V_hyperpolarising_activated_current_y_gate (V); time_hyperpolarising_activated_current_y_gate (time); ACh_hyperpolarising_activated_current_y_gate (ACh); g_Kr = 0.002; paf = 0.00141763; time_rapid_delayed_rectifier_potassium_current_paf_gate (time); V_rapid_delayed_rectifier_potassium_current_paf_gate (V); pas = 0.00539772; time_rapid_delayed_rectifier_potassium_current_pas_gate (time); V_rapid_delayed_rectifier_potassium_current_pas_gate (V); pik = 0.986382; time_rapid_delayed_rectifier_potassium_current_pik_gate (time)
V_rapid_delayed_rectifier_potassium_current_pik_gate (V); g_K1 = 0.015; g_b = 0.002; E_b = -40; I_p = 0.1968; kNaCa = 5.916; Qci = 0.1369; Qn = 0.4315; Qco = 0; Kci = 0.0207; K1ni = 395.3; K2ni = 2.289
K3ni = 26.44; Kcni = 26.44; K3no = 4.663; K1no = 1628; K2no = 561.4; Kco = 3.663; g_Na = 5e-07; m = 0.0132201; V_fast_sodium_current_m_gate (V); time_fast_sodium_current_m_gate (time); delta_m = 1e-05; h1 = 0.706623
V_fast_sodium_current_h1_gate (V); time_fast_sodium_current_h1_gate (time); h2 = 0.701627; V_fast_sodium_current_h2_gate (V); time_fast_sodium_current_h2_gate (time); g_CaL = 0.021; E_CaL = 62.1; d = 4.235e-05; V_L_type_calcium_current_d_gate (V); time_L_type_calcium_current_d_gate (time); act_shift = 0; slope_factor_act = -6.61
f = 0.998435; V_L_type_calcium_current_f_gate (V); time_L_type_calcium_current_f_gate (time); inact_shift_L_type_calcium_current_f_gate (inact_shift) = -5; f2 = 0.998424; V_L_type_calcium_current_f2_gate (V); time_L_type_calcium_current_f2_gate (time); inact_shift_L_type_calcium_current_f2_gate (inact_shift) = -5; g_to = 0.014; r = 0.00894826; V_transient_outward_potassium_current_r_gate (V); time_transient_outward_potassium_current_r_gate (time)
q_fast = 0.994838; V_transient_outward_potassium_current_qfast_gate (V); time_transient_outward_potassium_current_qfast_gate (time); q_slow = 0.427382; V_transient_outward_potassium_current_qslow_gate (V); time_transient_outward_potassium_current_qslow_gate (time); E_st = -37.4; g_st = 0; qa = 0.0910882; V_sustained_outward_potassium_current_qa_gate (V); time_sustained_outward_potassium_current_qa_gate (time); qi = 0.890389
V_sustained_outward_potassium_current_qi_gate (V); time_sustained_outward_potassium_current_qi_gate (time); g_ACh_max = 0.0198; ACh_acetylcholine_sensitive_current (ACh) = 0; K_ACh = 0.00035; achf = 0.742428; alpha_achf = 73.1; time_acetylcholine_sensitive_current_achf_gate (time); V_acetylcholine_sensitive_current_achf_gate (V); achs = 0.746918; alpha_achs = 3.7; time_acetylcholine_sensitive_current_achs_gate (time)
V_acetylcholine_sensitive_current_achs_gate (V); Nao = 140; Nai = 8; Cao = 2; Cai = 3.73317e-05; Casub = 3.27336e-05; V_cell = 4.39823e-06; Ca_up = 0.818672; Ca_rel = 0.682159; P_rel = 1805.6; K_up = 0.0006; tau_tr = 0.06
f_TC = 0.00739584; f_TMC = 0.133774; f_TMM = 0.765246; f_CMi = 0.0154714; f_CMs = 0.0135768; f_CQ = 0.449992; f_CSL = 1.21722e-05; Kc = 5.4; Ki = 140